Enzyme: 7,8-dihydroneopterin oxygenase
EC 1.13.11.81
Class: Oxidoreductases > Acting on single donors with incorporation of molecular oxygen (oxygenases) > With incorporation of two atoms of oxygen
Systematic name: 7,8-dihydroneopterin:oxygen oxidoreductase

Reaction:
* 7,8-dihydroneopterin + O2 = 7,8-dihydroxanthopterin + formate + glycolaldehyde

Reactions in KEGG:
* 7,8-Dihydroneopterin + Oxygen <=> 7,8-Dihydroxanthopterin + Formate + Glycolaldehyde (R11037)

Substrates:
* 7,8-dihydroneopterin; O2

Products:
* 7,8-dihydroxanthopterin; formate; glycolaldehyde

Pathways:
* Folate biosynthesis (map00790)

Comment:
* The enzyme from the bacterium Mycobacterium tuberculosis is multifunctional and also catalyses the epimerisation of the 2'-hydroxy group of 7,8-dihydroneopterin (EC 5.1.99.8, 7,8-dihydroneopterin epimerase) and the reaction of EC 4.1.2.25 (dihydroneopterin aldolase).

Orthologs:
* 7,8-dihydroneopterin aldolase/epimerase/oxygenase (folB, K01633): Arabidopsis FOLB1, FOLB3, FOLB2; E. coli folB

History:
* EC 1.13.11.81 created 2015

References:
* Czekster CM and Blanchard JS. One substrate, five products: reactions catalyzed by the dihydroneopterin aldolase from Mycobacterium tuberculosis. J Am Chem Soc 134:19758-71 (2012) PMID:23150985
